Targets of URE2
Saccharomyces cerevisiae S288C, Saccharomyces Genome Database

Regulator gene: YNL229C, glutathione peroxidase

Repressed targets (1):
- DAL5 (YJR152W), allantoate permease: Northern assay, branched-chain amino acid biosynthetic process
